A compound

Properties:
* Formula: C16H22O10
* Exact mass: 374.1213
* Mol weight: 374.34

Name of this compound: Gardoside
KEGG compound C16963

Cross-references:
* PubChem: 96023449
* ChEBI: 80827
* KNApSAcK: C00010556
* J-GLOBAL: J13.071K
